Transport in Methanosarcina barkeri str. Fusaro
Subsystem of iAF692, a genome-scale metabolic model of Methanosarcina barkeri str. Fusaro. It holds 82 reactions and 98 genes.

- ATP [cytosol] + H2O [cytosol] + H+ [cytosol] => ADP [cytosol] + 2 H+ [extracellular space] + Phosphate [cytosol]. H+-exporting ATPase (EC 3.6.3.6), encoded by Mbar_A2778 or Mbar_A2777.
- R Acetoin [extracellular space] + H+ [extracellular space] <=> R Acetoin [cytosol] + H+ [cytosol]. ACTNt2r, no gene assigned.
- 4-Aminobenzoate [extracellular space] + H+ [extracellular space] <=> 4-Aminobenzoate [cytosol] + H+ [cytosol]. 4-Aminobenzoate transport via symport, no gene assigned.
- Biotin [extracellular space] + H+ [extracellular space] => Biotin [cytosol] + H+ [cytosol]. Biotin uptake, no gene assigned.
- Acetate [extracellular space] + H+ [extracellular space] <=> Acetate [cytosol] + H+ [cytosol]. Acetate reversible transport via proton symport, no gene assigned.
- ATP [cytosol] + Cobinamide [extracellular space] + H2O [cytosol] => ADP [cytosol] + Cobinamide [cytosol] + H+ [cytosol] + Phosphate [cytosol]. CBIabc (EC 3.6.3.33), no gene assigned.
- ATP [cytosol] + Cob(I)alamin-HBI [extracellular space] + H2O [cytosol] => ADP [cytosol] + Cob(I)alamin-HBI [cytosol] + H+ [cytosol] + Phosphate [cytosol]. CBL1HBIabc, no gene assigned.
- ATP [cytosol] + Cob(I)alamin [extracellular space] + H2O [cytosol] => ADP [cytosol] + Cob(I)alamin [cytosol] + H+ [cytosol] + Phosphate [cytosol]. Cob(1)alamin transport via ABC system (EC 3.6.3.33), no gene assigned.
- Carbon monoxide [cytosol] <=> Carbon monoxide [extracellular space]. CO transporter via diffusion, no gene assigned.
- (S)-2-Acetolactate [extracellular space] + H+ [extracellular space] <=> (S)-2-Acetolactate [cytosol] + H+ [cytosol]. ALACt2r, no gene assigned.
- L-Alanine [extracellular space] + Sodium [extracellular space] <=> L-Alanine [cytosol] + Sodium [cytosol]. Alanine-Sodium symporter, encoded by Mbar_A2656.
- L-Cysteine [extracellular space] + H+ [extracellular space] <=> L-Cysteine [cytosol] + H+ [cytosol]. L cysteine reversible transport via proton symport, no gene assigned.
- Chloride [extracellular space] <=> Chloride [cytosol]. Major Facilitator(MFS) TCDB:2.A.1.14.6, encoded by Mbar_A1823 or Mbar_A2221.
- Methanethiol [extracellular space] <=> Methanethiol [cytosol]. Methanethiol diffusion, no gene assigned.
- Methane [extracellular space] <=> Methane [cytosol]. CH4t, no gene assigned.
- Dimethylamine [extracellular space] + H+ [extracellular space] <=> Dimethylamine [cytosol] + H+ [cytosol]. DMAt, encoded by Mbar_A0847 or Mbar_A0848.
- Dimethyl sulfide [extracellular space] <=> Dimethyl sulfide [cytosol]. DMSt, no gene assigned.
- CO2 [extracellular space] <=> CO2 [cytosol]. CO2 transporter via diffusion, no gene assigned.
- Ethanolamine [extracellular space] + H+ [extracellular space] <=> Ethanolamine [cytosol] + H+ [cytosol]. Ethanolamine transport inout via proton symport, encoded by Mbar_A0847 or Mbar_A0848.
- ATP [cytosol] + Fe2+ [extracellular space] + H2O [cytosol] => ADP [cytosol] + Fe2+ [cytosol] + H+ [cytosol] + Phosphate [cytosol]. Iron (II) transport via ABC system, encoded by Mbar_A0589 or Mbar_A1452.
- ATP [cytosol] + Iron (Fe3+) [extracellular space] + H2O [cytosol] => ADP [cytosol] + Iron (Fe3+) [cytosol] + H+ [cytosol] + Phosphate [cytosol]. Iron (III) transport via ABC system (EC 3.6.3.30), encoded by (Mbar_A2262 or Mbar_A2397 or Mbar_A2394 or Mbar_A2267 or Mbar_A1172) and (Mbar_A2398 or Mbar_A1173 or Mbar_A2261 or Mbar_A2393) and (Mbar_A2263 or Mbar_A2395 or Mbar_A1174 or Mbar_A2396).
- ATP [cytosol] + 2 Citrate [extracellular space] + Iron (Fe3+) [extracellular space] + H2O [cytosol] => ADP [cytosol] + 2 Citrate [cytosol] + Iron (Fe3+) [cytosol] + H+ [cytosol] + Phosphate [cytosol]. Iron  III  dicitrate transport via ABC system, encoded by Mbar_A1868 and (Mbar_A0466 or Mbar_A1871) and (Mbar_A1870 or Mbar_A0467) and Mbar_A1869 and (Mbar_A0465 or Mbar_A1872).
- D-Gluconate [extracellular space] + H+ [extracellular space] <=> D-Gluconate [cytosol] + H+ [cytosol]. D-gluconate transport via proton symport, reversible, encoded by Mbar_A0991 or MBd3435.
- Folate [extracellular space] + H+ [extracellular space] <=> Folate [cytosol] + H+ [cytosol]. Folate transport via proton simport, no gene assigned.
- Glycolaldehyde [extracellular space] <=> Glycolaldehyde [cytosol]. Glycoaldehydye reversible transport, no gene assigned.
- ATP [cytosol] + H2O [cytosol] + Potassium [extracellular space] => ADP [cytosol] + H+ [extracellular space] + Potassium [cytosol] + Phosphate [cytosol]. H+/K+ gastric/non-gastric P-ATPase and ABC ATPase (EC 3.6.3.10, 3.6.3.12), encoded by Mbar_A0708.
- H+ [extracellular space] + Potassium [extracellular space] <=> H+ [cytosol] + Potassium [cytosol]. Potassium reversible transport  via proton symport, encoded by (Mbar_A0669 or Mbar_A1651) or (Mbar_A3423 and Mbar_A3429).
- L-Glutamate [extracellular space] + H+ [extracellular space] <=> L-Glutamate [cytosol] + H+ [cytosol]. L glutamate transport via proton symport  reversible, no gene assigned.
- 4-Hydroxyphenylacetate [extracellular space] + H+ [extracellular space] <=> 4-Hydroxyphenylacetate [cytosol] + H+ [cytosol]. Ydroxyphenylacetate transport in via proton symporter, no gene assigned.
- D-Glyceraldehyde [extracellular space] <=> D-Glyceraldehyde [cytosol]. Glyceraldehyde facilitated diffusion, encoded by Mbar_A2042.
- ATP [cytosol] + Glycine betaine [extracellular space] + H2O [cytosol] => ADP [cytosol] + Glycine betaine [cytosol] + H+ [cytosol] + Phosphate [cytosol]. Glycine betaine transport via ABC system, encoded by Mbar_A2376 and Mbar_A2378 and Mbar_A2377.
- Glycerol [cytosol] <=> Glycerol [extracellular space]. Glycerol transport via channel, encoded by Mbar_A2042.
- Methanol [extracellular space] <=> Methanol [cytosol]. Methanol diffusion, no gene assigned.
- Glycine [extracellular space] + Sodium [extracellular space] <=> Glycine [cytosol] + Sodium [cytosol]. Glycine transport via sodium symport, encoded by Mbar_A2656.
- H+ [extracellular space] + L-Isoleucine [extracellular space] <=> H+ [cytosol] + L-Isoleucine [cytosol]. L isoleucine reversible transport via proton symport, encoded by Mbar_A2616 and Mbar_A2617.
- H+ [cytosol] + Indole 3 acetate [cytosol] <=> H+ [extracellular space] + Indole 3 acetate [extracellular space]. IND3ACt2r, no gene assigned.
- H+ [extracellular space] + Methylamine [extracellular space] <=> H+ [cytosol] + Methylamine [cytosol]. MMAt, encoded by Mbar_A0847 or Mbar_A0848.
- ATP [cytosol] + H2O [cytosol] + Manganese [extracellular space] => ADP [cytosol] + H+ [cytosol] + Manganese [cytosol] + Phosphate [cytosol]. Manganese transport via ABC system (EC 3.6.3.35), encoded by Mbar_A0993 and Mbar_A0995 and Mbar_A0996.
- ATP [cytosol] + H2O [cytosol] + Molybdate [extracellular space] => ADP [cytosol] + H+ [cytosol] + Molybdate [cytosol] + Phosphate [cytosol]. Molybdate transport via ABC system (EC 3.6.3.29), encoded by (Mbar_A1557 or Mbar_A2559 or Mbar_A1306) and (Mbar_A2560 or Mbar_A1558 or Mbar_A1307) and (Mbar_A1305 or Mbar_A1556) and Mbar_A1559.
- H+ [extracellular space] + Potassium [extracellular space] => H+ [cytosol] + Potassium [cytosol]. Potassium reversible transport  via proton symport, encoded by Mbar_A3491.
- H+ [extracellular space] + L-Leucine [extracellular space] <=> H+ [cytosol] + L-Leucine [cytosol]. L leucine reversible transport via proton symport, encoded by Mbar_A2616 and Mbar_A2617.
- Nitrogen [extracellular space] <=> Nitrogen [cytosol]. N2tr, no gene assigned.
- Nicotinate [extracellular space] => Nicotinate [cytosol]. Nicotinic acid transport, no gene assigned.
- H+ [extracellular space] + Sodium [cytosol] <=> H+ [cytosol] + Sodium [extracellular space]. Sodium proton antiporter  HNA is 11, encoded by (Mbar_A3265 or Mbar_A3078 or Mbar_A3070) or Mbar_A0499.
- H+ [extracellular space] + L-Lysine [cytosol] <=> H+ [cytosol] + L-Lysine [extracellular space]. L lysine transport out via proton antiport reversible, encoded by Mbar_A2583 or Mbar_A3244.
- Ammonium [extracellular space] <=> Ammonium [cytosol]. Ammonia reversible transport, encoded by Mbar_A0158 or Mbar_A0157 or Mbar_A3175.
- H2O [extracellular space] <=> H2O [cytosol]. H2O transport via diffusion, no gene assigned.
- Hydrogen sulfide [cytosol] <=> Hydrogen sulfide [extracellular space]. H2s transport (diffusion), no gene assigned.
- Hydrogen [cytosol] <=> Hydrogen [extracellular space]. Hydrogen transport, no gene assigned.
- ATP [cytosol] + H2O [cytosol] + Potassium [extracellular space] + Sodium [cytosol] => ADP [cytosol] + H+ [cytosol] + Potassium [cytosol] + Sodium [extracellular space] + Phosphate [cytosol]. Na+/K+ Exchanging ATPase (EC 3.6.3.9), encoded by Mbar_A1053.
- ATP [cytosol] + H2O [cytosol] + L-Proline [extracellular space] => ADP [cytosol] + H+ [cytosol] + Phosphate [cytosol] + L-Proline [cytosol]. L-proline transport via ABC system, encoded by Mbar_A2376 and Mbar_A2378 and Mbar_A2377.
- H+ [extracellular space] + L-Proline [extracellular space] => H+ [cytosol] + L-Proline [cytosol]. L proline reversible transport via proton symport, encoded by Mbar_A3721 or Mbar_A1264.
- H+ [extracellular space] + Pyruvate [extracellular space] => H+ [cytosol] + Pyruvate [cytosol]. Pyruvate transport in via proton symport, no gene assigned.
- H+ [extracellular space] + Riboflavin [extracellular space] => H+ [cytosol] + Riboflavin [cytosol]. Riboflavin transport in via proton symport, no gene assigned.
- ATP [cytosol] + H2O [cytosol] + Thiamin [extracellular space] => ADP [cytosol] + H+ [cytosol] + Phosphate [cytosol] + Thiamin [cytosol]. Thiamine transport via ABC system, no gene assigned.
- H+ [extracellular space] + Phenylacetic acid [extracellular space] <=> H+ [cytosol] + Phenylacetic acid [cytosol]. PACt2r, no gene assigned.
- H+ [extracellular space] + Sulfite [extracellular space] <=> H+ [cytosol] + Sulfite [cytosol]. SO3t, no gene assigned.
- H+ [extracellular space] + Sulfate [extracellular space] => H+ [cytosol] + Sulfate [cytosol]. Sulfate transport in via proton symport, encoded by Mbar_A2518.
- ATP [cytosol] + H2O [cytosol] + Sulfate [extracellular space] => ADP [cytosol] + H+ [cytosol] + Phosphate [cytosol] + Sulfate [cytosol]. Sulfate transport via ABC system (EC 3.6.3.25), encoded by (Mbar_A2559 or Mbar_A1557 or Mbar_A1306) and (Mbar_A1307 or Mbar_A1558 or Mbar_A2560) and (Mbar_A1556 or Mbar_A1305) and Mbar_A1559.
- Sulfur [extracellular space] <=> Sulfur [cytosol]. Sulfur diffusion, no gene assigned.
- ATP [cytosol] + H2O [cytosol] + Phosphate [extracellular space] => ADP [cytosol] + H+ [cytosol] + 2 Phosphate [cytosol]. Phosphate transport via ABC system (EC 3.6.3.27), encoded by Mbar_A1781 and Mbar_A1779 and Mbar_A1778 and Mbar_A1780.
- H+ [extracellular space] + (R)-Pantothenate [extracellular space] <=> H+ [cytosol] + (R)-Pantothenate [cytosol]. Pantothenate reversible transport via proton symport, no gene assigned.
- H+ [extracellular space] + Trimethylamine [extracellular space] <=> H+ [cytosol] + Trimethylamine [cytosol]. TMAt2, encoded by Mbar_A1504.
- H2O [cytosol] + Diphosphate [cytosol] => H+ [extracellular space] + 2 Phosphate [cytosol]. Pyrophosphate energized proton pump (EC 3.6.1.1), encoded by Mbar_A0186 or Mbar_A0187.
- ATP [cytosol] + H2O [cytosol] + Thiosulfate [extracellular space] => ADP [cytosol] + H+ [cytosol] + Phosphate [cytosol] + Thiosulfate [cytosol]. Thiosulfate transport via ABC system (EC 3.6.3.25), encoded by (Mbar_A2559 or Mbar_A1557 or Mbar_A1306) and (Mbar_A1307 or Mbar_A1558 or Mbar_A2560) and (Mbar_A1556 or Mbar_A1305) and Mbar_A1559.
- Unknown degradation product of cbl1 for adocbl-HBI synthesis [extracellular space] <=> Unknown degradation product of cbl1 for adocbl-HBI synthesis [cytosol]. UNK CBL1DEGt, no gene assigned.
- Unknown riboflavin degradation product [extracellular space] <=> Unknown riboflavin degradation product [cytosol]. UNK RBFDEGt, no gene assigned.
- Urea [extracellular space] <=> Urea [cytosol]. Urea transport via facilitate diffusion, encoded by Mbar_A2042.
- H+ [extracellular space] + L-Valine [extracellular space] <=> H+ [cytosol] + L-Valine [cytosol]. L valine reversible transport via proton symport, encoded by Mbar_A2616 and Mbar_A2617.
- ATP [cytosol] + H2O [cytosol] + Zinc [extracellular space] => ADP [cytosol] + H+ [cytosol] + Phosphate [cytosol] + Zinc [cytosol]. Zinc transport via ABC system (EC 3.6.3.5), encoded by Mbar_A0993 and Mbar_A0995 and Mbar_A0996.
- ATP [cytosol] + Calcium [extracellular space] + H2O [cytosol] => ADP [cytosol] + Calcium [cytosol] + H+ [cytosol] + Phosphate [cytosol]. Calcium transport via ABC system (EC 3.6.3.8), encoded by Mbar_A0500 or Mbar_A0406.
- Calcium [cytosol] + Sodium [extracellular space] <=> Calcium [extracellular space] + Sodium [cytosol]. CAt6, encoded by Mbar_A2253 or Mbar_A2093.
- ATP [cytosol] + Co2+ [extracellular space] + H2O [cytosol] => ADP [cytosol] + Co2+ [cytosol] + H+ [cytosol] + Phosphate [cytosol]. Cobalt transport via ABC system, encoded by (Mbar_A2149 and Mbar_A2146 and Mbar_A2148) or (Mbar_A1217 and Mbar_A1218 and Mbar_A1219).
- Co2+ [cytosol] <=> Co2+ [extracellular space]. Cobalt (Co+2) transport via diffusion (extracellular to cytoplasm), encoded by Mbar_A2983 or (Mbar_A2809 or Mbar_A2810).
- ATP [cytosol] + Cadmium [cytosol] + H2O [cytosol] => ADP [cytosol] + Cadmium [extracellular space] + H+ [cytosol] + Phosphate [cytosol]. Cadmium transport out via ABC system (EC 3.6.3.46, 3.6.3.3), encoded by Mbar_A0343.
- ATP [cytosol] + Cadmium [extracellular space] + H2O [cytosol] => ADP [cytosol] + Cadmium [cytosol] + H+ [cytosol] + Phosphate [cytosol]. CD2abc2 (EC 3.6.3.46), encoded by Mbar_A0343.
- ATP [cytosol] + Copper [extracellular space] + H2O [cytosol] => ADP [cytosol] + Copper [cytosol] + H+ [cytosol] + Phosphate [cytosol]. Copper transport via ABC system (EC 3.6.3.4), encoded by Mbar_A0708.
- ATP [cytosol] + Copper [cytosol] + H2O [cytosol] => ADP [cytosol] + Copper [extracellular space] + H+ [cytosol] + Phosphate [cytosol]. Copper export via ATPase (EC 3.6.3.4), encoded by Mbar_A0818 or Mbar_A1889.
- ATP [cytosol] + H2O [cytosol] + Magnesium [extracellular space] => ADP [cytosol] + H+ [cytosol] + Magnesium [cytosol] + Phosphate [cytosol]. Magnesium transport via ABC system (EC 3.6.3.2), encoded by Mbar_A2103.
- Magnesium [cytosol] <=> Magnesium [extracellular space]. Magnesium transport in/out via permease (no H+), encoded by (Mbar_A2810 or Mbar_A2809) or Mbar_A2983.
- ATP [cytosol] + H2O [cytosol] + Nickel [extracellular space] => ADP [cytosol] + H+ [cytosol] + Nickel [cytosol] + Phosphate [cytosol]. Nickel transport via ABC system (EC 3.6.3.24), encoded by Mbar_A0471 and Mbar_A0473 and Mbar_A0469 and Mbar_A0470 and Mbar_A0472.
- Nickel [cytosol] <=> Nickel [extracellular space]. Nickel transport in/out via permease(noH+), encoded by Mbar_A2983.

Genes: Mbar_A2778, Mbar_A2777, Mbar_A0500, Mbar_A0406, Mbar_A2253, Mbar_A2093, Mbar_A2149, Mbar_A2146, Mbar_A2148, Mbar_A1217, Mbar_A1218, Mbar_A1219, Mbar_A0343, Mbar_A2656, Mbar_A1823, Mbar_A2221, Mbar_A0708, Mbar_A0818, Mbar_A1889, Mbar_A0847, Mbar_A0848, Mbar_A2983, Mbar_A2809, Mbar_A2810, Mbar_A0589, Mbar_A1452, Mbar_A2262, Mbar_A2397, Mbar_A2394, Mbar_A2267, Mbar_A1172, Mbar_A2398, Mbar_A1173, Mbar_A2261, Mbar_A2393, Mbar_A2263, Mbar_A2395, Mbar_A1174, Mbar_A2396, Mbar_A1868, Mbar_A0466, Mbar_A1871, Mbar_A1870, Mbar_A0467, Mbar_A1869, Mbar_A0465, Mbar_A1872, Mbar_A0991, MBd3435, Mbar_A2042, Mbar_A2376, Mbar_A2378, Mbar_A2377, Mbar_A2616, Mbar_A2617, Mbar_A2103, Mbar_A0993, Mbar_A0995, Mbar_A0996, Mbar_A1557, Mbar_A2559, Mbar_A1306, Mbar_A2560, Mbar_A1558, Mbar_A1307, Mbar_A1305, Mbar_A1556, Mbar_A1559, Mbar_A3491, Mbar_A0669, Mbar_A1651, Mbar_A3423, Mbar_A3429, Mbar_A3265, Mbar_A3078, Mbar_A3070, Mbar_A0499, Mbar_A2583, Mbar_A3244, Mbar_A0158, Mbar_A0157, Mbar_A3175, Mbar_A0471, Mbar_A0473, Mbar_A0469, Mbar_A0470, Mbar_A0472, Mbar_A1053, Mbar_A3721, Mbar_A1264, Mbar_A2518, Mbar_A1781, Mbar_A1779, Mbar_A1778, Mbar_A1780, Mbar_A1504, Mbar_A0186, Mbar_A0187